T-complex protein 1 subunit theta
KEGG ortholog K09500
Symbol: CCT8

[Functional classification]
  KEGG Orthology (KO) > Brite Hierarchies > Protein families: genetic information processing > Chaperones and folding catalysts
  KEGG Orthology (KO) > Brite Hierarchies > Protein families: signaling and cellular processes > Cilium and associated proteins
  Chaperones and folding catalysts > Heat shock proteins > HSP60 / Chaperonin
  Cilium and associated proteins > Primary cilia and associated proteins > BBS-CCT complex

[Genes in model organisms]
  Homo sapiens (human): CCT8
  Mus musculus (house mouse): Cct8
  Drosophila melanogaster (fruit fly): CCT8
  Caenorhabditis elegans (nematode): cct-8
  Saccharomyces cerevisiae (budding yeast): CCT8
  Arabidopsis thaliana (thale cress): AT3G03960, AT4G08640
  Rattus norvegicus (rat): Cct8
  Danio rerio (zebrafish): cct8
  Schizosaccharomyces pombe (fission yeast): cct8
  Oryza sativa japonica (Japanese rice): 4334490

[References]
  Seo S et al. BBS6, BBS10, and BBS12 form a complex with CCT/TRiC family chaperonins and mediate BBSome assembly. Proc Natl Acad Sci U S A 107:1488-93 (2010) doi:10.1073/pnas.0910268107
